Rifamycin biosynthetic gene cluster (DoBISCUIT) (part 3 of 4)

Organism: Amycolatopsis mediterranei; strain S699

- Rifam_00390 (AF040570 81235-80735, -): pyridoxamine 5'-phosphate oxidase-like FMN-binding domain protein. 5.2 function unknown
  note: ORF3
  PMID 9512878: Biosynthesis of the ansamycin antibiotic rifamycin: deductions from the molecular analysis of the rif biosynthetic gene cluster of Amycolatopsis mediterranei S699. (Chem Biol. , 1998) PMID 16079331: Identification of tailoring genes involved in the modification of the polyketide backbone of rifamycin B by Amycolatopsis mediterranei S699. (Microbiology. , 2005) Curator's comment: [PMID: 9512878](1998) ansamycin系抗生物質rifamycinの生合成gene clusterの報告。 Orf3(166aa): unknown tableのみ、本文記載なし --- [PMID: 16079331](2005) Orf3 Knock-out mutantの表現型パターンはwildと変わらないが、wildより約40%多いrifamycin Bを産生することから、Orf3はrifamycin B産生の調節に関与することが示唆される。 Family/Domain FD IPR011576 Curator's comment: [IPR011576] Pyridoxamine 5'-phosphate oxidase-like, FMN-binding domain (Domain) function; pyridoxamine-phosphate oxidase activity, FMN binding
- Rifam_00400 (AF040570 82531-81320, -): putative cytochrome P450. 5.1 general function
  note: ORF4
  PMID 9512878: Biosynthesis of the ansamycin antibiotic rifamycin: deductions from the molecular analysis of the rif biosynthetic gene cluster of Amycolatopsis mediterranei S699. (Chem Biol. , 1998) PMID 16079331: Identification of tailoring genes involved in the modification of the polyketide backbone of rifamycin B by Amycolatopsis mediterranei S699. (Microbiology. , 2005) Curator's comment: [PMID: 9512878](1998) ansamycin系抗生物質rifamycinの生合成gene clusterの報告。 Orf4(403aa): cytochrom P450 monooxygenase --- [PMID: 16079331](2005) cytochrome P450候補ORF4つのinactivation mutantを作成し、表現型を解析。 orf4とorf13のmutantはrifamycin B産生に影響しなかった。 Related Reference ACC B3XWK3 PmId PMID 18640605: Increase in pladienolide D production rate using a Streptomyces strain overexpressing a cytochrome P450 gene. (J Biosci Bioeng. , 2008) Curator's comment: 7th(B3XWK3) 51%, 1e-108 Streptomyces sp. A-1544_psmA Cytochrome P450 monooxygenase Pladienolide Bの16-hydroxylated derivativeであるpladienolide D産生を促進するための株Streptomyces bungoensis A-1544から分離したpladienolide B 16-hydroxylase PsmA。 PsmAの過剰発現で15倍のpladienolide Dを得た。 ferredoxin_psmBが一緒でないと変換率はぐっと低くなる。
- Rifam_00410 (AF040570 83827-82562, -): cytochrome P450. 3.3 modification reduction
  note: ORF5
  PMID 9512878: Biosynthesis of the ansamycin antibiotic rifamycin: deductions from the molecular analysis of the rif biosynthetic gene cluster of Amycolatopsis mediterranei S699. (Chem Biol. , 1998) PMID 16079331: Identification of tailoring genes involved in the modification of the polyketide backbone of rifamycin B by Amycolatopsis mediterranei S699. (Microbiology. , 2005) Curator's comment: [PMID: 9512878](1998) ansamycin系抗生物質rifamycinの生合成gene clusterの報告。 Orf5(421aa): cytochrom P450 monooxygenase --- [PMID: 16079331](2005) cytochrome P450候補ORF4つ(ORF4, 5, 13, 16)のinactivation mutantを作成し、表現型を解析。 orf5 mutantはrifamycin B産生が抑制され、中間体であるrifamycin Wが蓄積した。また、cytochrome P450 monooxygenases inhibitorであるancymidolで処理したwild株の二次代謝産物をTLC, HPLC and ESI-MS analysesで解析し、やはりrifamycin Wを蓄積していることを確認。 よってRif-Orf5はrifamycin Wからの変換を担うcytochrome P450である。 この結果をふまえ、Orf5はrifamycin WのC12-C29二重結合を酸化的切断し、ketal構造を形成するための再構築反応を導くと提唱。
- Rifam_00420 (AF040570 85208-83901, -): putative pyridoxamine 5'-phosphate-dependent NDP-hexose C-3 dehydratase. 5.1 general function
  note: ORF6
  PMID 9512878: Biosynthesis of the ansamycin antibiotic rifamycin: deductions from the molecular analysis of the rif biosynthetic gene cluster of Amycolatopsis mediterranei S699. (Chem Biol. , 1998) Curator's comment: ansamycin系抗生物質rifamycinの生合成gene clusterの報告。 Orf6(435aa): dNTP-hexose dehydrogenase orf6-10はamino-deoxyhexose nucleotide形成をコードするgenesのようで、Orf6にはdeoxyhexose nucleotideのreductive 3-deoxygenationが想定される。 しかしこれまでにA. mediterranei S699ではglycosylateされたrifamycinは報告されていないのでsilent geneかもしれない。これに一致して、orf6, orf9の不活化はrifamycin B産生に影響しない。 Streptomyces tolypophorusではglycosylated rifamycin derivativesであるtolypomycinsが分離されており、この菌はrifamycin Bも産生する。tolypomycinsのC4に付加する糖4-amino-2,3-dideoxy-L-rhamnoseの生合成後期段階には、orf6-10によってコードされるような酵素を必要とする。 Related Reference ACC Q9L4S6 NITE Urd_00240 PmId PMID 11094336: The NDP-sugar co-substrate concentration and the enzyme expression level influence the substrate specificity of glycosyltransferases: cloning and characterization of deoxysugar biosynthetic genes of the urdamycin biosynthetic gene cluster. (Chem Biol. , 2000) PMID 17434221: Surprising production of a new urdamycin derivative by S. fradiae Delta urdQ/R. (J Biotechnol. , 2007) Curator's comment: 3rd(Q9L4S6) 71%, 0.0 Streptomyces fradiae_urdQ NDP-hexose 3,4-dehydratase UrdQ --- [PMID: 11094336](2000) urdZ3, urdQ and urdZ1をそれぞれ不活化するとL-rhodinoseを産生できない株となり、主にurdamycinone B (D-olivoseあり、L-rhodinoseなし)を蓄積。各genesで相補され、urdamycin A産生回復。 よってこれらのgenesはNDP-L-rhodinose生合成にのみ関与する。 urdamycin deoxysugar(
- Rifam_00430 (AF040570 85411-86556, +): putative glycosyltransferase. 5.1 general function
  note: ORF7
  PMID 9512878: Biosynthesis of the ansamycin antibiotic rifamycin: deductions from the molecular analysis of the rif biosynthetic gene cluster of Amycolatopsis mediterranei S699. (Chem Biol. , 1998) Curator's comment: ansamycin系抗生物質rifamycinの生合成gene clusterの報告。 Orf7(381aa): dNTP-hexose glycosyl transferase orf6-10はamino-deoxyhexose nucleotide形成をコードするgenesのようで、Orf7はglycosylatoinを触媒することが想定される。 しかしこれまでにA. mediterranei S699ではglycosylateされたrifamycinは報告されていないのでsilent geneかもしれない。これに一致して、orf6, orf9の不活化はrifamycin B産生に影響しない。 Streptomyces tolypophorusではglycosylated rifamycin derivativesであるtolypomycinsが分離されており、この菌はrifamycin Bも産生する。tolypomycinsのC4に付加する糖4-amino-2,3-dideoxy-L-rhamnoseの生合成後期段階には、 orf6-10によってコードされるような酵素を必要とする。 Related Reference ACC Q9ZGC0 NITE Lando_00200 PmId PMID 15977274: LanGT2 Catalyzes the First Glycosylation Step during landomycin A biosynthesis. (Chembiochem. , 2005) PMID 21513888: Rational design of an aryl-C-glycoside catalyst from a natural product O-glycosyltransferase. (Chem Biol. , 2011) Curator's comment: 6th, id45%, 5e-74 Streptomyces cyanogenus_lanGT2 Glycosyl transferase homolog [Lando_00200]D-olivose glycosyltransferase --- [PMID: 15977274](2005) abstract lanGT2不活化mutantの産物は糖側鎖を欠損。 よってLanGT2がhexasaccharide生合成においてpriming glycosyl transfer(polyketide骨格のO-8へのD-olivoseの付着)を触媒することを示す。 lanGT2 mutantでurdGT2を発現すると新規C-glycosylated angucyclineが産生されるのを確認している。 よってLanGT2とUrdGT2は似ているが異なる機能を持つ。 --- [PMID: 21513888](2011) O-glycosyltransferase LanGT2を操作して、UrdGT2のようなC-Glycos
- Rifam_00440 (AF040570 86563-87207, +): putative NDP-hexose epimerase. 5.1 general function
  note: ORF8
  PMID 9512878: Biosynthesis of the ansamycin antibiotic rifamycin: deductions from the molecular analysis of the rif biosynthetic gene cluster of Amycolatopsis mediterranei S699. (Chem Biol. , 1998) Curator's comment: ansamycin系抗生物質rifamycinの生合成gene clusterの報告。 Orf8(206aa): dNTP-hexose 3,5 epimerase orf6-10はamino-deoxyhexose nucleotide形成をコードするgenesのようで、Orf8はD体→L体への異性化を触媒することが想定される。 しかしこれまでにA. mediterranei S699ではglycosylateされたrifamycinは報告されていないのでsilent geneかもしれない。これに一致して、orf6, orf9の不活化はrifamycin B産生に影響しない。 Streptomyces tolypophorusではglycosylated rifamycin derivativesであるtolypomycinsが分離されており、この菌はrifamycin Bも産生する。tolypomycinsのC4に付加する糖4-amino-2,3-dideoxy-L-rhamnoseの生合成後期段階には、 orf6-10によってコードされるような酵素を必要とする。 Related Reference ACC Q9S0P2 NITE Aver_00150 PmId PMID 11451669: Insights about the biosynthesis of the avermectin deoxysugar L-oleandrose through heterologous expression of Streptomyces avermitilis deoxysugar genes in Streptomyces lividans. (Chem Biol. , 2001) Curator's comment: Blast 15th, id52%, 3e-45 Streptomyces avermitilis_aveBV(avrF) dTDP-4-keto-6-deoxyhexose 3,5-epimerase [Aver_00150]dTDP-4-keto-6-deoxyhexose 5-epimerase Table1. avrF/aveBV: dTDP-4-keto-6-deoxyglucose 3-epimerase  (本文を読むと5-epimeraseの間違いと思われる。) S.lividansでS.avermitilis avrBCDEFGHIを発現させて外因性aglyconeと反応させて産物解析。 delta-avrFな発現株では、C-13にD-olivoseが1つbeta-glycoside結合したavermectin A1a3を産生する。 avermectin A1a3を産生できるのはdelta-avrFのみ。 C-3での立体化学は最終的に3-O-methyltransferaseによって決定されるので、AvrF proteinは5-epimeraseであって3,5-epimeraseではない
- Rifam_00470 (AF040570 88562-87270, -): putative aminotransferase. 5.1 general function; EC 2.6.1.-
  note: ORF9
  PMID 9512878: Biosynthesis of the ansamycin antibiotic rifamycin: deductions from the molecular analysis of the rif biosynthetic gene cluster of Amycolatopsis mediterranei S699. (Chem Biol. , 1998) PMID 11278540: Mutational analysis and reconstituted expression of the biosynthetic genes involved in the formation of 3-amino-5-hydroxybenzoic acid, the starter unit of rifamycin biosynthesis in amycolatopsis Mediterranei S699. (J Biol Chem. , 2001) PMID 16079331: Identification of tailoring genes involved in the modification of the polyketide backbone of rifamycin B by Amycolatopsis mediterranei S699. (Microbiology. , 2005) Curator's comment: [PMID: 9512878](1998) ansamycin系抗生物質rifamycinの生合成gene clusterの報告。 Orf9(432aa): aminotransferase orf6-10はamino-deoxyhexose nucleotide形成をコードするgenesのようで、Orf9はketo基のaminationを触媒し、aminosugarを形成することが想定される。 しかしこれまでにA. mediterranei S699ではglycosylateされたrifamycinは報告されていないのでsilent geneかもしれない。これに一致して、orf6, orf9の不活化はrifamycin B産生に影響しない。 Streptomyces tolypophorusではglycosylated rifamycin derivativesであるtolypomycinsが分離されており、この菌はrifamycin Bも産生する。tolypomycinsのC4に付加する糖4-amino-2,3-dideoxy-L-rhamnoseの生合成後期段階には、 orf6-10によってコードされるような酵素を必要とする。 --- [PMID: 11278540](2001) [PMID: 16079331](2005) orf9の不活化はrifamycin B産生に影響しないということが3論文全てでmutantを使って確認されている([PMID: 9512878]はunpublished data引用)。 Related Reference ACC Q6JE91 PmId PMID 15184572: Rhodococcus opacus expresses the xsc gene to utilize taurine as a carbon source or as a nitrogen source but not as a sulfur source. (M
- Rifam_00480 (AF040570 89579-88587, -): putative NDP-hexose C-3 ketoreductase. 5.1 general function
  note: ORF10
  PMID 9512878: Biosynthesis of the ansamycin antibiotic rifamycin: deductions from the molecular analysis of the rif biosynthetic gene cluster of Amycolatopsis mediterranei S699. (Chem Biol. , 1998) PMID 16079331: Identification of tailoring genes involved in the modification of the polyketide backbone of rifamycin B by Amycolatopsis mediterranei S699. (Microbiology. , 2005) Curator's comment: [PMID: 9512878](1998) ansamycin系抗生物質rifamycinの生合成gene clusterの報告。 Orf10(330aa): oxidoreductase orf6-10はamino-deoxyhexose nucleotide形成をコードするgenesのようで、Orf10はRifLに似たoxidoreductaseをコードする。 しかしこれまでにA. mediterranei S699ではglycosylateされたrifamycinは報告されていないのでsilent geneかもしれない。これに一致して、orf6, orf9の不活化はrifamycin B産生に影響しない。 Streptomyces tolypophorusではglycosylated rifamycin derivativesであるtolypomycinsが分離されており、この菌はrifamycin Bも産生する。tolypomycinsのC4に付加する糖4-amino-2,3-dideoxy-L-rhamnoseの生合成後期段階には、 orf6-10によってコードされるような酵素を必要とする。 --- [PMID: 16079331](2005) orf10の不活化mutant作成あり。rifamycin B産生に影響しない。 Related Reference ACC Q9ALN5 NITE Spino_00080 PmId PMID 18345667: In vitro characterization of the enzymes involved in TDP-D-forosamine biosynthesis in the spinosyn pathway of Saccharopolyspora spinosa. (J Am Chem Soc. , 2008) Curator's comment: Blast 14th, id51%, 3e-79 Saccharopolyspora spinosa_spnN Probable NDP-hexose-3-ketoreductase -- NAD(P)H-dependent dTDP-3,4-diketo-2,6-dideoxy-D-glucose 3-ketoreductase_SpnN dTDP-D-glucose, RfbB(dTDP-D-glucose→dTDP-4-keto-6-deoxy-D-glucose), TylX3(SpnNの1つ前の反応を担うSpnOのhomologue), SpnN
- Rifam_00490 (AF040570 89646-90611, +): hypothetical protein. 5.4 hypothetical protein
  note: ORF11
  PMID 9512878: Biosynthesis of the ansamycin antibiotic rifamycin: deductions from the molecular analysis of the rif biosynthetic gene cluster of Amycolatopsis mediterranei S699. (Chem Biol. , 1998) PMID 16079331: Identification of tailoring genes involved in the modification of the polyketide backbone of rifamycin B by Amycolatopsis mediterranei S699. (Microbiology. , 2005) Curator's comment: [PMID: 9512878](1998) ansamycin系抗生物質rifamycinの生合成gene clusterの報告。 Orf11: reductase --- [PMID: 16079331](2005) orf11の不活化mutant作成あり。rifamycin B産生に影響しない。
- Rifam_00500 (AF040570 90638-91708, +): putative oxidoreductase. 5.1 general function
  note: ORF17
  PMID 16079331: Identification of tailoring genes involved in the modification of the polyketide backbone of rifamycin B by Amycolatopsis mediterranei S699. (Microbiology. , 2005) Curator's comment: PKS後修飾に関するgenesの報告。 figのschemaのみ。product name不明。 Related Reference ACC P19839 PmId PMID 2204626: Nucleotide sequence, expression, and properties of luciferase coded by lux genes from a terrestrial bacterium. (J Biol Chem. , 1990) PMID 2383248: The nucleotide sequence of the luxA and luxB genes of Xenorhabdus luminescens HM and a comparison of the amino acid sequences of luciferases from four species of bioluminescent bacteria. (Biochem Biophys Res Commun. , 1990) Curator's comment: 75th(P19839), id28%, 2e-29 Photorhabdus luminescens_luxA Alkanal monooxygenase alpha chain alkanal monooxygenase alpha chain(EC1.14.14.3). 遺伝子luxCDABE operon。 ACC P07740 PmId PMID 3997817: Nucleotide sequence of the luxA gene of Vibrio harveyi and the complete amino acid sequence of the alpha subunit of bacterial luciferase. (J Biol Chem. , 1985) PMID 7756289: Three-dimensional structure of bacterial luciferase from Vibrio harveyi at 2.4 A resolution. (Biochemistry. , 1995) Curator's comment: 80th(P07740), id28%, 4e-29 Vibrio harveyi_luxA Alkanal monooxygenase alpha chain [Pubmed:7756289] Vibrio harveyiのbacterial luciferaseの結晶構造解析。2.4-A resolution。
- Rifam_00510 (AF040570 91789-93210, +): putative NDP-hexose 2,3-dehydratase. 5.1 general function
  note: ORF18
  PMID 16079331: Identification of tailoring genes involved in the modification of the polyketide backbone of rifamycin B by Amycolatopsis mediterranei S699. (Microbiology. , 2005) Curator's comment: PKS後修飾に関するgenesの報告。 orf18(putative 2,3-dehydratase)の不活化mutant作成あり。rifamycin B産生に影響しない。 Related Reference ACC Q9ALN6 NITE Spino_00070 PmId PMID 18345667: In vitro characterization of the enzymes involved in TDP-D-forosamine biosynthesis in the spinosyn pathway of Saccharopolyspora spinosa. (J Am Chem Soc. , 2008) Curator's comment: 20th(Q9ALN6) 51%, 1e-123 Saccharopolyspora spinosa_spnO Probable NDP-hexose-2,3-dehydratase dTDP-4-keto-6-deoxy-D-glucose 2,3-dehydratase_SpnO dTDP-D-glucose, RfbB(dTDP-D-glucose→dTDP-4-keto-6-deoxy-D-glucose), and either NADH or NADPHと一緒にSpnO and SpnNをインキュベートし、NAD(P)Hの消費量をフォローしてtandem reactionを測定。SpnO or SpnNのどちらかを欠いた場合、消費が見られなかった。 dTDP-3,4-diketo-2,6-dideoxy-D-glucoseは不安定で急速にdTDP and maltolに分解してしまうため、SpnOのみの触媒効率は定量できていない。 -- SpnNはdTDP-3,4-diketo-2,6-dideoxy-D-glucose 3-ketoreductaseであることが他で報告されている。
- Rifam_00520 (AF040570 94810-93305, -): putative hydroxylase. naphthalene ring formation; 1.4 Other
  note: ORF19
  PMID 10430893: Direct evidence that the rifamycin polyketide synthase assembles polyketide chains processively. (Proc Natl Acad Sci U S A. , 1999) PMID 16079331: Identification of tailoring genes involved in the modification of the polyketide backbone of rifamycin B by Amycolatopsis mediterranei S699. (Microbiology. , 2005) Curator's comment: [PMID: 10430893](1999) PKSに関する報告。 rifD, E, Fのmutantにおいて産生されたtetra-decaketideにわたる直鎖状polyketidesからの考察。 tetraketideは非修飾aromatic chromophoreを有し、penta-decaketidesはnaphthoquinoneにoxidative cyclizationあり。よってこれらの修飾はPKSの組み立て中に行われている。 --- [PMID: 16079331](2005) PKS後修飾に関するgenesの報告。 Orf19: 3-(3-hydroxyphenyl)propionate hydroxylase-like protein orf19は3-(3-hydroxyphenyl)propionate hydroxylasesに相同性のあるタンパクをコードする。この酵素は、フェノール構造のhydroxylationを触媒するflavoproteinsのグループである。 orf19の破壊はrifamycin Bの産生を止め、tetraketides SY4b and desacetyl-SY4bの蓄積を引き起こした。AA配列alignmentや相補実験もしている。 以上から、rifamycinのnaphthalene環部分の形成はpolyketide鎖延伸の間(RifA:module3とRifB:module4の間)に起こり、Rif-Orf19によってACP-bound tetraketide内にhydroxyl基を導入し、続いて、酵素的または自発的にoxidation, cyclizationされてからRifBの反応へ進む、と提唱している。 Related Reference ACC Q84G20 NITE Gelda2_00120 PmId PMID 16085885: Insights into the biosynthesis of the benzoquinone ansamycins geldanamycin and herbimycin, obtained by gene sequencing and disruption. (Appl Environ Microbiol. , 2005) Curator's comment: 11th, id49%, 1e-123 Streptomyces hygroscopicus_gdmM GdmM herbimycin(hbm)生合成gene clusterを同定し、近しく関連している化合物geldanamycin(gdm) clusterとの比較をしている。 rif19のhomologで